# purL

Organism: Escherichia coli K-12 MG1655
Source: RegulonDB 14.5
Location: 2691656-2695543, reverse strand
Promoter sequences: the transcription start is the capital letter

Genes in order:
1. purL (b2557): phosphoribosylformylglycinamide synthetase

Transcription units:
- purL, from promoter purLp (sigma70), start -46 from purL, sequence gtgattttatttccacgcaaacggtttcgtcagcgcatcagattctttataatgacgcccGtttcccccccttgggtacac; repressed by PurR-hypoxanthine. Unrated evidence, PMID 2404765.
